MNXR107250: D-glucosamine:oxygen 1-oxidoreductase

Reaction: beta-D-glucosamine (MNXM1105684) + O2 (MNXM735438) + H2O (WATER) = 2-amino-2-deoxy-D-gluconate (MNXM2469) + H2O2 (MNXM732620)
Mass and charge balanced.
Compounds:
- beta-D-glucosamine (MNXM1105684; chebi:28393), C6H13NO5, charge 0, SMILES N[C@@H]1[C@@H](O)[C@H](O)[C@@H](CO)O[C@H]1O
- O2 (MNXM735438; chebi:15379), O2, charge 0, SMILES O=O
- H2O (WATER; mnx:WATER), H2O, charge 0, SMILES [H]O[H]
- 2-amino-2-deoxy-D-gluconate (MNXM2469; chebi:58269), C6H13NO6, charge 0, SMILES [NH3+][C@@H](C(=O)[O-])[C@@H](O)[C@H](O)[C@H](O)CO
- H2O2 (MNXM732620; chebi:16240), H2O2, charge 0, SMILES [H]OO[H]
EC numbers: 1.1.3.-

The same reaction in each source database:
- KEGG R01962 (D-glucosamine:oxygen 1-oxidoreductase): D-Glucosamine + Oxygen + H2O <=> 2-Amino-2-deoxy-D-gluconate + Hydrogen peroxide
- ModelSEED rxn01440 (D-glucosamine:oxygen 1-oxidoreductase; R01962): H2O + O2 + GLUM = H2O2 + H+ + Glucosaminate
- ModelSEED rxn15285 (D-glucosamine:oxygen 1-oxidoreductase; R01962): H2O + O2 + beta-D-Glucosamine = H2O2 + H+ + Glucosaminate
- ModelSEED rxn31797 (D-glucosamine:oxygen 1-oxidoreductase; rxn681_m): H2O + O2 + GLUM = H2O2 + H+ + Glucosaminate
- ModelSEED rxn31799 (D-glucosamine:oxygen 1-oxidoreductase; rxn681_p): H2O + O2 + GLUM = H2O2 + H+ + Glucosaminate
